Pathway figure: L-Plastin Phosphorylation: Possible Regulation by a TNFR1 Signaling Cascade in Osteoclasts
Paper: L-Plastin Phosphorylation: Possible Regulation by a TNFR1 Signaling Cascade in Osteoclasts. Meenakshi A. Chellaiah. Cells. 2021 Sep;10(9):2432. PMC8464874, F6
Possible Homo sapiens genes, matched automatically to the figure's text: SRC, TRAF6, RHO, LPL
Possible Mus musculus genes, matched automatically to the figure's text: Src, Traf6, Rho, Lpl

Caption: Schematic representation of the regulation of phosphorylation of L-plastin (LPL) by the signaling mechanism mediated by TNF-α/TNFR1. The present study suggested that the TNF-α/TNFR1 signaling pathway, which involves an Src/PI3-K/TRAF-6/Rho kinase axis, regulates the L plastin phosphorylation (LPLP) and actin-bundling process needed for nascent sealing zone (NSZ) formation. Subsequently, the localization of integrin αvβ3 in NSZs regulates their maturation of NSZs into fully functional mature sealing rings, which are vital for bone resorption mediated by osteoclasts attached to the bone surface.
